Caption: The transsulfuration pathway.
Paper: Methyl Group Metabolism in Differentiation, Aging, and Cancer. Lars Erichsen, et al. Int J Mol Sci. 2022 Aug;23(15):8378. PMC9369357, F3
Pathway figure: Methyl Group Metabolism in Differentiation, Aging, and Cancer
